Pathway: zymosterol biosynthesis
Organism: Fusarium vanettenii (Neocosmospora pisi)

Class: Steroid biosynthesis

Sub-pathway: zymosterol from lanosterol
Step 2 of 6: Delta(14)-sterol reductase, UniProt Q01447, EC 1.3.1.70
  4,4-dimethyl-5alpha-cholesta-8,24-dien-3beta-ol + NADP(+) = 4,4-dimethyl-5alpha-cholesta-8,14,24-trien-3beta-ol + NADPH + H(+) [RHEA:18561]
  Location: Membrane; Multi-pass membrane protein
  Function: Reduces the C14=C15 double bond of 4,4-dimethyl-cholesta-8,14,24-trienol to produce 4,4-dimethyl-cholesta-8,24-dienol.
